Pathway: D-ribose degradation
Organism: Bacillus cereus (strain AH187)

Class: Carbohydrate metabolism

Sub-pathway: D-ribose 5-phosphate from beta-D-ribopyranose
Step 1 of 2: D-ribose pyranase, gene rbsD (BCAH187_A0795), UniProt B7HW89, EC 5.4.99.62
  beta-D-ribopyranose = beta-D-ribofuranose [RHEA:25432]
  Location: Cytoplasm
  Evidence for the pathway: by sequence model
